Kinase: Ret (ret proto-oncogene)
Organism: Rattus norvegicus
Source: PhosphoSitePlus kinase-substrate dataset
Notation: residue and position, then seven residues on each side, with modifiable residues in lower case

Substrates (1):
- Ret (ret proto-oncogene): Y1063 TWIENKLyGMSDPNW (in vivo); Y1097 RYANDSVyANWMVSP (in vivo); Y906 DVYEEDSyVKKSKGR in PK_Tyr_Ser-Thr (in vivo); Y1016 MMVKSRDyLDLAAST (in vivo)
